Organism: Homo sapiens

Regulation collected from pathway and interaction resources:
CTTNBP2NL (CTTNBP2 N-terminal-like protein) activates [this gene product] [HINT, IntAct, SIGNOR; PMID 18782753, 24366813, 26496610, 33961781, 23015759]
AR (Androgen receptor) regulates transcription of [this gene product] [HTRIdb; PMID 20610535]
hsa-miR-21 targets the mRNA of [this gene product] [miRTarBase; PMID 32297634]
Binding partners, no direction known: ESR1 [HPRD, Wang; PMID 15569929]; MOB4 [HINT, IntAct; PMID 18782753, 24366813, 26496610, 33961781]; PDCD10 [HINT, HuRI, IntAct; PMID 18782753, 24366813, 26496610, 33961781]; PPP2R1A [HINT, HPRD, HuRI, IntAct; PMID 17540176, 18782753, 26496610, 28330616, 33961781]; PPP2R1B [HINT, HPRD; PMID 17540176, 24366813, 26496610, 33961781]; STK24 [HINT, IntAct, SPIKE; PMID 17353931, 18782753, 26496610, 32707033, 33961781, 35271311, 17145710]; STK25 [HINT, IntAct; PMID 18782753, 32707033, 33961781, 35271311]; STRN3 [HINT, IntAct; PMID 18782753, 24366813, 26496610, 33961781, 35271311]; TNKS2 [ELM, LMPID, Lit-BM-17; PMID 22153077]; TRAF3IP3 [HINT, IntAct; PMID 18782753, 33961781]

Intercellular roles and location: intracellular, tight junction

Target: STRN
Identifier: O43815
Protein name: Striatin